MNXR122025: reaction in the MetaNetX namespace

Reaction: a reduced flavin + 6-deoxotyphasterol + O2 = an oxidized flavin + 6-deoxocastasterone + H2O
Not balanced or not checked.
Compounds:
- a reduced flavin (MNXM728238; chebi:62787), C12H11N4O2*, charge 0, SMILES [*]N1C2=CC(C)=C(C)C=C2NC2=C1NC(=O)NC2=O
- 6-deoxotyphasterol (MNXM732428; chebi:20717), C28H50O3, charge 0, SMILES CC(C)[C@H](C)[C@@H](O)[C@H](O)[C@@H](C)[C@H]1CC[C@H]2[C@@H]3CC[C@H]4C[C@H](O)CC[C@]4(C)[C@H]3CC[C@]12C
- O2 (MNXM735438; chebi:15379), O2, charge 0, SMILES O=O
- an oxidized flavin (MNXM729100; chebi:60531), C12H8N4O2*, charge -1, SMILES [*]N1C2=CC(C)=C(C)C=C2N=C2C(=O)[N-]C(=O)N=C21
- 6-deoxocastasterone (MNXM735210; chebi:20712), C28H50O4, charge 0, SMILES CC(C)[C@H](C)[C@@H](O)[C@H](O)[C@@H](C)[C@H]1CC[C@H]2[C@@H]3CC[C@H]4C[C@H](O)[C@H](O)C[C@]4(C)[C@H]3CC[C@]12C
- H2O (WATER; mnx:WATER), H2O, charge 0, SMILES [H]O[H]
EC numbers: 1.14.14.M54

The same reaction in each source database:
- MetaCyc RXN-777: 6-deoxotyphasterol + dioxygen + a reduced [NADPH-hemoprotein reductase] => 6-deoxocastasterone + H2O + an oxidized [NADPH-hemoprotein reductase]
